Canonical NF-kappaB pathway
Signed pathway graph from NCI-PID. Organism: Homo sapiens.
Genes (15): ATM, BCL10, CHUK, CYLD, ERC1, IKBKB, IKBKG, MALT1, NFKBIA, NOD2, PRKCA, RIPK2, TNF, TNFAIP3, TRAF6

- BCL10/MALT1/TRAF6 activates or gives rise to (+) IKBKG
- CYLD activates or gives rise to (+) IKBKG
- Exportin 1/RanGTP activates or gives rise to (+) NF kappa B1 p50/RelA/I kappa B alpha
- MAP3Ks activates or gives rise to (+) IKK complex/ELKS
- RIP2/NOD2 activates or gives rise to (+) IKBKG
- cIAP1/UbcH5C activates or gives rise to (+) IKBKG
- tumor necrosis factor receptor activity activates or gives rise to (+) IKK complex/ELKS
- IKK complex is a complex of IKBKG, IKBKB, CHUK
- IKK complex activates or gives rise to (+) NF kappa B1 p50/RelA/I kappa B alpha
- IKK complex/A20 is a complex of TNF/TNFR1A, TNFAIP3, IKK complex
- IKK complex/ELKS is a complex of ERC1, IKK complex
- IKK complex/ELKS activates or gives rise to (+) NF kappa B1 p50/RelA/I kappa B alpha; IKK complex/ELKS
- IKK complex/PKC alpha is a complex of PRKCA, IKK complex
- IKK complex/PKC alpha activates or gives rise to (+) NF kappa B1 p50/RelA/I kappa B alpha
- IKBKG is released or formed from NEMO/ATM
- IKBKG activates or gives rise to (+) IKBKG
- NEMO/A20/RIP2 is a complex of TNFAIP3, RIPK2, IKBKG
- NEMO/ATM is a complex of ATM, IKBKG
- ATM is released or formed from NEMO/ATM
- NF kappa B1 p50/RelA is a complex of NF kappa B1 p50/RelA/I kappa B alpha
- NF kappa B1 p50/RelA activates or gives rise to (+) NF kappa B1 p50/RelA
- NF kappa B1 p50/RelA activates transcription of (+) NFKBIA
- NF kappa B1 p50/RelA/I kappa B alpha is a complex of NF kappa B1 p50/RelA, NFKBIA
- NF kappa B1 p50/RelA/I kappa B alpha activates or gives rise to (+) NF kappa B1 p50/RelA/I kappa B alpha
- NFKBIA is released or formed from beta TrCP1/SCF ubiquitin ligase complex, NF kappa B1 p50/RelA/I kappa B alpha
- NFKBIA activates or gives rise to (+) NFKBIA
- NFKBIA promotes (+) proteasomal ubiquitin-dependent protein catabolic process (process)